Caption: Mechanistic experiments and proposed reaction pathway
Paper: Ring‐Opening Arylation of Cyclic Diaryliodoniums via Cyclic Triaryliodanes as Aryne Precursors and Dynamic Aryl Reservoirs. Daichi Ikeshita, et al. Angew Chem Int Ed Engl. 2026 May 01;65(24). PMC13245596, F2
Pathway figure: Ring‐Opening Arylation of Cyclic Diaryliodoniums via Cyclic Triaryliodanes as Aryne Precursors and Dynamic Aryl Reservoirs
